Model for competition between small RNA pathways in response to viral infection of C
Competition between virus-derived and endogenous small RNAs regulates gene expression in Caenorhabditis elegans. Peter Sarkies, et al. Genome Res. 2013 Aug;23(8):1258-1270. PMC3730100, F7

Model for competition between small RNA pathways in response to viral infection of C. elegans. (Left) Competition between endogenous RNAi pathways and exogenous RNAi in wild-type animals. (Right) Competition between antiviral RNAi and the microRNA pathway in JU1580 animals.
